# Sigvotatug vedotin (USAN/INN)
KEGG drug D13007

[Properties]
* Formula: C6790H10520N1752O2148S40
* Exact mass: 152251.6644
* Mol weight: 152345.29
* Type: Antibody-drug conjugate

[Efficacy]
* Antineoplastic
